Fos transcription factor family
Organism: Homo sapiens
Source: HGNC, mainclass

Members (4):
1. FOS, FOSB, FOSL1, FOSL2